ATE1 (Homo sapiens): relations recorded in HumanCyc
Pathway Commons derived these pairs by rule from the database's reactions. Any PMIDs belong to those reactions, and may not test the pair.

ATE1 catalyses a step that follows the step catalysed by NTAN1 [PMID 21276945, 21375249]; NTAQ1 [PMID 19560421, 21276945].